Reaction catalysed:
- carnitine + H(+) = 2-methylcholine + CO2
Rhea reactions: carnitine + H(+) = 2-methylcholine + CO2 (RHEA:21576)

This is EC 4.1.1.42, carnitine decarboxylase.
Other names: carnitine carboxy-lyase
Class: Lyases (EC 4.-.-.-) > Carbon-carbon lyases (EC 4.1.-.-) > Carboxy-lyases (EC 4.1.1.-)
Comments:
- Requires ATP.
